CDKL5 (UniProtKB:O76039)
GO-CAM causal activity model. Organism: Homo sapiens.
Gene products: CDKL5

Activities:
1. protein kinase activity, enabled by CDKL5 [direct assay: PMID 27466189]